PsiR regulon
Rhizobium leguminosarum bv. viciae 3841, RegPrecise 3

Biological process: Psicose utilization
Effector: Psicose
Regulator family: LacI
Regulog: PsiR - Rhizobiales
Regulator type: Transcription factor
Size: 6 genes in 2 operons
Method: comparative genomics reconstruction; positions are relative to the first gene's start codon

Regulated operons:
Operon psiA-psiB-psiC-psiD-psiE
  Sites: TTGCACCATCGATTGTGCAA at -171 (score 6.6); AAGAAAGATCGATTGTGCAA at -149 (score 5.3)
  psiA (pRL120191): Predicted psicose ABC transporter, substrate-binding protein
  psiB (pRL120192): Predicted psicose ABC transporter, ATP-binding protein
  psiC (pRL120193): Predicted psicose ABC transporter, inner membrane protein
  psiD (pRL120194): Predicted psicose ABC transporter, inner membrane protein
  psiE (pRL120195): Fructose:psicose-3-epimerase (EC 5.3.1.-)
Operon psiR
  Sites: TTGCACAATCGATCTTTCTT at -116 (score 5.3); TTGCACAATCGATGGTGCAA at -94 (score 6.6)
  psiR (pRL120189): Predicted transcriptional regulator for psicose utilization, LacI family
